EC 3.4.11.5: prolyl aminopeptidase (BRENDA) (part 3 of 3)
Reaction: release of N-terminal proline from a peptide

Chanalia, P.; Gandhi, D.; Attri, P.; Dhanda, S. Extraction, purification and characterization of low molecular weight proline iminopeptidase from probiotic L. plantarum for meat tenderization (2018), Int. J. Biol. Macromol., 109, 651-663 .
Organisms: Lacticaseibacillus paracasei subsp. paracasei, Lacticaseibacillus paracasei subsp. paracasei ATCC 25302, Lacticaseibacillus paracasei subsp. paracasei NCDC 384, Lacticaseibacillus rhamnosus, Lacticaseibacillus rhamnosus LC 705, Lacticaseibacillus rhamnosus NCDC 347, Lactiplantibacillus plantarum, Lactiplantibacillus plantarum ATCC BAA-793, Lactiplantibacillus plantarum NCDC 020, Lactiplantibacillus plantarum NCIMB 8826, Lactobacillus acidophilus, Lactobacillus acidophilus ATCC 700396, Lactobacillus acidophilus N2, Lactobacillus acidophilus NCDC 013, Lactobacillus acidophilus NCFM, Lactobacillus acidophilus NCK56, Levilactobacillus brevis, Levilactobacillus brevis ATCC 367, Levilactobacillus brevis JCM 1170, Levilactobacillus brevis NCDC 371, Limosilactobacillus fermentum, Limosilactobacillus fermentum ATCC 14931, Limosilactobacillus fermentum NCDC 406, Loigolactobacillus coryniformis, Loigolactobacillus coryniformis NCDC 366, Pediococcus acidilactici
Protein: C2F9L5 [Lacticaseibacillus paracasei subsp. paracasei, Lacticaseibacillus paracasei subsp. paracasei ATCC 25302, Lacticaseibacillus paracasei subsp. paracasei NCDC 384]; pip (C7TMK0) [Lacticaseibacillus rhamnosus, Lacticaseibacillus rhamnosus LC 705, Lacticaseibacillus rhamnosus NCDC 347]; pip (Q890D8) [Lactiplantibacillus plantarum, Lactiplantibacillus plantarum ATCC BAA-793, Lactiplantibacillus plantarum NCDC 020, Lactiplantibacillus plantarum NCIMB 8826]; pip (Q5FMT1) [Lactobacillus acidophilus, Lactobacillus acidophilus ATCC 700396, Lactobacillus acidophilus N2, Lactobacillus acidophilus NCDC 013, Lactobacillus acidophilus NCFM, Lactobacillus acidophilus NCK56]; pip (Q03NE0) [Levilactobacillus brevis, Levilactobacillus brevis ATCC 367, Levilactobacillus brevis JCM 1170, Levilactobacillus brevis NCDC 371]; C0WZ89 [Limosilactobacillus fermentum, Limosilactobacillus fermentum ATCC 14931, Limosilactobacillus fermentum NCDC 406]; A0A1A5VII5 (i.e. Lactobacillus acidilactici NCDC 252) [Pediococcus acidilactici]
Substrates and products: the enzyme is a serine protease [Loigolactobacillus coryniformis, Pediococcus acidilactici, Lacticaseibacillus rhamnosus, Lactobacillus acidophilus, Lactiplantibacillus plantarum, Lacticaseibacillus paracasei subsp. paracasei, Levilactobacillus brevis, Limosilactobacillus fermentum, Levilactobacillus brevis ATCC 367, Lactiplantibacillus plantarum NCIMB 8826, Lactobacillus acidophilus NCDC 013, Lacticaseibacillus paracasei subsp. paracasei NCDC 384, Lacticaseibacillus rhamnosus NCDC 347, Lactiplantibacillus plantarum ATCC BAA-793, Levilactobacillus brevis NCDC 371, Lacticaseibacillus paracasei subsp. paracasei ATCC 25302, Lacticaseibacillus rhamnosus LC 705, Lactobacillus acidophilus NCFM, Loigolactobacillus coryniformis NCDC 366, Lactobacillus acidophilus ATCC 700396, Levilactobacillus brevis JCM 1170, Limosilactobacillus fermentum NCDC 406, Limosilactobacillus fermentum ATCC 14931, Lactobacillus acidophilus NCK56, Lactobacillus acidophilus N2, Lactiplantibacillus plantarum NCDC 020]; Pro-4-methoxy-beta-naphythylamide + H2O -> Pro + 4-methoxy-beta-naphythylamine [Loigolactobacillus coryniformis, Pediococcus acidilactici, Lacticaseibacillus rhamnosus, Lactobacillus acidophilus, Lactiplantibacillus plantarum, Lacticaseibacillus paracasei subsp. paracasei, Levilactobacillus brevis, Limosilactobacillus fermentum, Levilactobacillus brevis ATCC 367, Lactiplantibacillus plantarum NCIMB 8826, Lactobacillus acidophilus NCDC 013, Lacticaseibacillus paracasei subsp. paracasei NCDC 384, Lacticaseibacillus rhamnosus NCDC 347, Lactiplantibacillus plantarum ATCC BAA-793, Levilactobacillus brevis NCDC 371, Lacticaseibacillus paracasei subsp. paracasei ATCC 25302, Lacticaseibacillus rhamnosus LC 705, Lactobacillus acidophilus NCFM, Loigolactobacillus coryniformis NCDC 366, Lactobacillus acidophilus ATCC 700396, Levilactobacillus brevis JCM 1170, Limosilactobacillus fermentum NCDC 406, Limosilactobacillus fermentum ATCC 14931, Lactobacillus acidophilus NCK56, Lactobacillus acidophilus N2, Lactiplantibacillus plantarum NCDC 020]
Metals and ions: metal ions and EDTA show no effect on enzyme activity [Lactiplantibacillus plantarum]
Inhibitors (-): 4-(2-aminoethyl)benzenesulfonyl fluoride (85% inhibition at 1 mM) [Lactiplantibacillus plantarum]; 4-chloromercuribenzoate (40% inhibition at 1 mM) [Lactiplantibacillus plantarum]; 4-nitrophenyl iodoacetate (56% inhibition at 1 mM) [Lactiplantibacillus plantarum]; cysteine (26% inhibition at 1 mM) [Lactiplantibacillus plantarum]; DTT (14% inhibition at 1 mM) [Lactiplantibacillus plantarum]; EDTA (complete inhibition at 1 mM) [Lactiplantibacillus plantarum]; glutathione (86% inhibition at 1 mM) [Lactiplantibacillus plantarum]; no inhibition by PMSF, 2-mercaptoethanol, and diethyl dicarbonate [Lactiplantibacillus plantarum]; N-ethylmaleimide (72% inhibition at 1 mM) [Lactiplantibacillus plantarum]; puromycin (54% inhibition at 1 mM) [Lactiplantibacillus plantarum]
KM: Michaelis-Menten kinetics [Lactiplantibacillus plantarum]; 0.065 mM for Pro-4-methoxy-beta-naphythylamide (pH 7.4, 37°C) [Lactiplantibacillus plantarum]
Specific activity: 26.4 µmol/min/mg (purified native enzyme, pH 7.4, 37°C) [Lactiplantibacillus plantarum]
Function: the enzyme from Lactobacillus acidophilus shows very low activity compared to the Lactobacillus plantarum strain NCDC 020 enzyme [Lactobacillus acidophilus]; the enzyme from Lactobacillus brevis shows about one third of the activity of the Lactobacillus plantarum strain NCDC 020 enzyme [Levilactobacillus brevis]; the enzyme from Lactobacillus corniformis shows about half of the activity of Lactobacillus plantarum strain NCDC 020 enzyme [Loigolactobacillus coryniformis]; the enzyme from Lactobacillus fermentum shows very low activity compared to the Lactobacillus plantarum strain NCDC 020 enzyme [Limosilactobacillus fermentum]; the enzyme from Lactobacillus paracasei shows about one third of the activity of the Lactobacillus plantarum strain NCDC 020 enzyme [Lacticaseibacillus paracasei subsp. paracasei]; the enzyme from Lactobacillus rhamnosus shows almost equally high activity compare to the enzyme from Lactobacillus plantarum strain NCDC 020 [Lacticaseibacillus rhamnosus]; the enzyme from Pediococcus acidilactici shows very low activity compared to the Lactobacillus plantarum strain NCDC 020 enzyme [Pediococcus acidilactici]
Localisation: membrane (membrane bound) [Lactiplantibacillus plantarum]
Subunits: homodimer (2 * 18900, SDS-PAGE) [Lactiplantibacillus plantarum]
Molecular weight: 37900 Da (gel filtration) [Lactiplantibacillus plantarum]
pH optimum: 7 [Lactiplantibacillus plantarum]; 7.4 (assay at) [Loigolactobacillus coryniformis, Pediococcus acidilactici, Lactobacillus acidophilus, Lacticaseibacillus paracasei subsp. paracasei, Levilactobacillus brevis, Limosilactobacillus fermentum]; 7.4 (asssay at) [Lacticaseibacillus rhamnosus]
pH range: 5-9 (activity range, profile overview) [Lactiplantibacillus plantarum]
Temperature optimum: 37 °C (assay at) [Loigolactobacillus coryniformis, Pediococcus acidilactici, Lacticaseibacillus rhamnosus, Lactobacillus acidophilus, Lacticaseibacillus paracasei subsp. paracasei, Levilactobacillus brevis, Limosilactobacillus fermentum]; 45 °C [Lactiplantibacillus plantarum]
Temperature range: 5-60 °C (activity range, profile overview) [Lactiplantibacillus plantarum]
pH stability: 5-8 (purified native enzyme, about, over 80% activity remaining) [Lactiplantibacillus plantarum]
Thermal stability: 70 °C (purified native enzyme, completely stable up to 45°C, loss of 30% activity at 55°C, loss of over 80% activity at 60°C, and inactivation at 70°C) [Lactiplantibacillus plantarum]
Purification: membrane bound enzyme 7.13fold by cation exchange chromatography, gel filtration, and anion exchange chromatography [Lactiplantibacillus plantarum]
Application: industry (the effectiveness of enzyme in purified form, membrane bound form and in combination with other enzymes to degrade collagen resulting in pharmaceutically significant collagen hydrolysates and in meat tenderization marks its industrial importance) [Lactiplantibacillus plantarum]
Names used: PIP [Loigolactobacillus coryniformis, Pediococcus acidilactici, Lacticaseibacillus rhamnosus, Lactobacillus acidophilus, Lactiplantibacillus plantarum, Lacticaseibacillus paracasei subsp. paracasei, Levilactobacillus brevis, Limosilactobacillus fermentum]; proline iminopeptidase [Loigolactobacillus coryniformis, Pediococcus acidilactici, Lacticaseibacillus rhamnosus, Lactobacillus acidophilus, Lactiplantibacillus plantarum, Lacticaseibacillus paracasei subsp. paracasei, Levilactobacillus brevis, Limosilactobacillus fermentum]

Wang, K.; Wang, K.; Tian, Y. Secretory expression and characterization of prolyl aminopeptidase in Bacillus subtilis (2018), J. Food Sci. Biotechnol., 37, 1135-1140 .
Organisms: Aspergillus oryzae, Aspergillus oryzae JN-412
Protein: pap (W8GG09) [Aspergillus oryzae, Aspergillus oryzae JN-412]
Specific activity: 247.3 µmol/min/mg (purified recombinant enzyme, pH 7.5, 50°C) [Aspergillus oryzae]
pH optimum: 7.5 [Aspergillus oryzae]
Temperature optimum: 50 °C [Aspergillus oryzae]
Cloning: gene pap, recombinant overexpression in Bacillus subtilis strain WB600 from plasmid pMA5-pap, about 5fold induction with 2 mM CaCl2 and 5% D-sorbitol in TB medium [Aspergillus oryzae]
Purification: recombinant enzyme from Bacillus subtilis strain WB600 8.8fold by ammonium sulfate fractionation, anion exchange chromatography, and gel filtration [Aspergillus oryzae]
Names used: Prolyl aminopeptidase [Aspergillus oryzae]

Kan, J.; An, L.; Wu, Y.; Long, J.; Song, L.; Fang, R.; Jia, Y. A dual role for proline iminopeptidase in the regulation of bacterial motility and host immunity (2018), Mol. Plant Pathol., 19, 2011-2024 .
Organisms: Xanthomonas campestris pv. campestris, Xanthomonas campestris pv. campestris ATCC 33913, Xanthomonas campestris pv. campestris DSM 3586, Xanthomonas campestris pv. campestris LMG 568, Xanthomonas campestris pv. campestris NCPPB 528, Xanthomonas campestris pv. campestris P 25
Protein: pip (Q8PC98) [Xanthomonas campestris pv. campestris, Xanthomonas campestris pv. campestris ATCC 33913, Xanthomonas campestris pv. campestris DSM 3586, Xanthomonas campestris pv. campestris LMG 568, Xanthomonas campestris pv. campestris NCPPB 528, Xanthomonas campestris pv. campestris P 25]
Substrates and products: L-proline 4-nitroanilide + H2O -> L-proline + 4-nitroaniline [Xanthomonas campestris pv. campestris, Xanthomonas campestris pv. campestris P 25, Xanthomonas campestris pv. campestris NCPPB 528, Xanthomonas campestris pv. campestris LMG 568, Xanthomonas campestris pv. campestris ATCC 33913, Xanthomonas campestris pv. campestris DSM 3586]
Function: evolution (the pip gene is genetically conserved in many plant-associated bacteria. Enzyme PIP belongs to the prolyl aminopeptidase S33 family, which preferentially releases an N-terminal proline residue from peptides) [Xanthomonas campestris pv. campestris]; malfunction (disruption of pip in Xanthomonas campestris pv. campestris enhances the flagella-mediated bacterial motility by decreasing intracellular bis-(3',5')-cyclic dimeric guanosine monophosphate (c-di-GMP) levels, whereas overexpression of pip in Xanthomonas campestris pv. campestris restricts the bacterial motility by elevating c-di-GMP levels. Lack of functional gene pip leads to an extensive induction of flagellum genes in XOLN medium. Of the three classes of flagella-related genes, half of the tested genes are significantly increased in the pip-deficient mutant. Class II genes, such as fleN, fliA, and flgH, are significantly increased by 5.42fold, 28.93fold and 84.21fold, respectively. The expression levels of fliQ and flgB genes are increased even more, by as much as 141.06fold and 130.84fold, respectively, whereas the levels of the other tested flagella-related genes remain unchanged. The levels of Class III genes, such as fliC and fliD, increase by 49.43fold and 9.45fold, respectively. The expression levels of the same genes in the pip-/-pLAFR3-pip strain are complemented or increased compared with that in wild-type Xcc 8004, except for fleN. In contrast, pip overexpression in Xcc 8004 restricts gene expression to even lower levels compared with the pip-/pLAFR3-pip strain) [Xanthomonas campestris pv. campestris]; metabolism (PIP interferes with the salicylic acid signalling pathway to benefit bacterial growth) [Xanthomonas campestris pv. campestris]; three residues, S106, D246 and H273, comprise the enzymatic active site of PIP. Mutational alteration of any of these three residues almost completely abolish the enzyme's proline residue-releasing ability from the substrate, demonstrating that these three amino acids are equally essential for the enzymatic activity of PIP [Xanthomonas campestris pv. campestris]; physiological function (enzyme PIP is a type III secretion system-dependent effector capable of eliciting a hypersensitive response in non-host, but not in host plants, e.g. Arabidopsis thaliana. The repressive function of PIP on plant immunity is dependent on PIP's enzymatic activity and acts through interference with the salicylic acid (SA) biosynthetic and regulatory genes. Thus, PIP simultaneously regulates two distinct regulatory networks during plant-microbe interactions, i.e. it affects intracellular c-di-GMP levels to coordinate bacterial behaviour, such as motility, and functions as a type III effector translocated into plant cells to suppress plant immunity. PIP is a repressor or negative regulator of flagellum-mediated motility. Both processes provide the bacteria with the regulatory potential to rapidly adapt to complex environments, to utilize limited resources for growth and survival in a cost-efficient manner and to improve the chances of bacterial survival by helping pathogens to inhabit the internal tissues of host plants) [Xanthomonas campestris pv. campestris]
Variants: D246A (site-directed mutagenesis, active site residue mutant, the enzyme activity is almost completely abolished) [Xanthomonas campestris pv. campestris]; H273A (site-directed mutagenesis, active site residue mutant, the enzyme activity is almost completely abolished) [Xanthomonas campestris pv. campestris]; disruption and overexpression of gene pip in Xanthomonas campestris pv. campestris altering the bacterial motility via the c-di-GMP levels, phenotypes, overview [Xanthomonas campestris pv. campestris]; S106A (site-directed mutagenesis, active site residue mutant, the enzyme activity is almost completely abolished) [Xanthomonas campestris pv. campestris]
Cloning: gene pip, recombinant expression in transgenic Arabidopsis thaliana plants, recombinant expression of His-tagged wild-type and mutant enzymes in Escherichia coli strain BL21(DE3) [Xanthomonas campestris pv. campestris]
Purification: recombinant His-tagged wild-type and mutant enzymes from Escherichia coli strain BL21(DE3) by nickel affinity chromatography [Xanthomonas campestris pv. campestris]
Names used: PIP [Xanthomonas campestris pv. campestris]; proline iminopeptidase [Xanthomonas campestris pv. campestris]

Wang, Y.; Liu, H.; Wang, S.; Li, H.; Xin, Q. Overexpressing of a novel wheat prolyl aminopeptidase gene enhances zinc stress tolerance in transgenic Arabidopsis thaliana (2015), Plant Cell, 121, 489-499 .
Organisms: Triticum aestivum
Protein: LOC123062853 (A0A3B5Y450) (cultivar Jinan 18)
Metals and ions: Cu2+ induces the enzyme expression, overview; Zn2+ induces the enzyme expression, overview
Function: evolution enzyme TsPAP1 belongs to the S33.001 subfamily of aminopeptidases; physiological function TaPAP1 is involved in the plant response to zinc stress. Overexpressing of the Triticum aestivum prolyl aminopeptidase gene enhances zinc stress tolerance in transgenic Arabidopsis thaliana Triticum aestivum
Expression: the enzyme expression is upregulated by various abiotic stresses, such as salt, drought, cold, copper and zinc, overview (up-regulated)
Localisation: cytoplasm protein TaPAP1 is localized mainly in the cytoplasm
Source tissue: root TaPAP1 is predominantly expressed in seedling roots; seedling TaPAP1 is predominantly expressed in seedling roots
Variants: overexpression of enzyme TaPAP1 from Triticum aestivum in transgenic Arabidopsis thaliana plants, zinc-stressed TaPAP1 transgenic Arabidopsis displays higher survival rate, fresh weight, photosynthetic efficiency, proline levels, and PAP activity compared to wild-type Arabidopsis thaliana plants Triticum aestivum
Subunits: x * 43900, about, sequence calculation
pI: sequence calculation 7.94
Cloning: PAP1, DNA and amino acid sequence determination and analysis, sequence comparisons, overexpression of the enzyme in transgenic Arabidopsis thaliana plants under control of CaMV 35S promoter via the Agrobacterium tumefaciens strain GV3101 transfection system, real-time PCR enzyme expression analysis, recombinant expression as GFP-tagged enzyme in the cytoplasm
Application: agriculture potential use of the enzyme in the transgenic breeding to improve heavy metal resistance in crop species; biotechnology potential use of the enzyme in the transgenic breeding to improve heavy metal resistance in crop species
Names used: Prolyl aminopeptidase; TaPAP1

Zdunek-Zastocka, E.; Grabowska, A.; Branicki, T.; Michniewska, B. Biochemical characterization of the triticale TsPAP1, a new type of plant prolyl aminopeptidase, and its impact on proline content and flowering time in transgenic Arabidopsis plants (2017), Plant Physiol. Biochem., 116, 18-26 .
Organisms: Secale cereale x Triticum turgidum subsp. durum
Protein: PAP1 (G9J616) (triticosecale)
Substrates and products: Ala-beta-naphthylamide + H2O -> Ala + beta-naphthylamine; Hyp-beta-naphthylamide + H2O -> Hyp + beta-naphthylamine; the recombinant enzyme shows preference for substrates with a proline at the N-terminus. The enzyme also hydrolyzes beta-naphthylamides of hydroxyproline and alanine, although the observed activity is almost 2fold lower than against Pro-beta-naphthylamide. The activity against the other amino acid-beta-naphthylamides tested (with Phe-, Glu-, Arg-, Tyr-, Leu-, Asp-, Met-, Trp-, and Val-beta-naphthylamide) is not detectable or does not exceed 7% of the maximal activity. Among the peptides with proline at the N-terminus, TsPAP1 shows a much higher preference for dipeptides than tri- and tetrapeptides. Not only the length of the peptide is important, as also the amino acid in the Y position influences the rate of proline liberation. Among dipeptides, the most preferred is Pro-Gly and Pro-Pro while Pro-Ala is hydrolyzed at only 10% the rate of Pro-Gly. The activity against tripeptide Pro-Gly-Gly is 27% of the maximal activity while the rate of hydrolysis of the tetrapeptides is very low and does not exceed 10% of that against Pro-Gly; Pro-Ala + H2O -> Pro + Ala (low activity); Pro-beta-naphthylamide + H2O -> Pro + beta-naphthylamine (preferred substrate); Pro-Gly + H2O -> Pro + Gly; Pro-Gly-Gly + H2O -> Pro + Gly-Gly (low activity); Pro-Gly-Gly-Gly + H2O -> Pro + Gly-Gly-Gly (low activity); Pro-Leu + H2O -> Pro + Leu (low activity); Pro-Leu-Gly + H2O -> Pro + Leu-Gly (low activity); Pro-Pro + H2O -> Pro + Pro
Metals and ions: Fe2+ (activates slightly at 0.5 mM); no effect by Mg2+, Na+, Ba2+, Mn2+ at 0.5 mM
Activators (+): 2-mercaptoethanol (3.9fold activation at 1.0 mM); DTT (5.7fold activation at 0.1 mM); EDTA (6.13fold activation at 1.0 mM)
Inhibitors (-): Cd2+ (94% inhibition at 0.0005 mM); Co2+ (95% inhibition at 0.05 mM); Cu2+ (96% inhibition at 0.005 mM); diisopropyl fluorophosphate (87% inhibition at 0.1 mM, 94% at 1.0 mM); Fe2+ (29% inhibition at 0.5 mM); iodoacetamide (slight inhibition at 1 mM, 90% inhibition at 10 mM); no inhibition by E64, i.e. trans-epoxysuccinyl-L-leucylamido-(4-guanidino)butane, and pepstatin A at 10 mM; PMSF (72% inhibition at 0.1 mM, 92% at 1.0 mM); Zn2+ (97% inhibition at 0.0005 mM)
KM: 0.0775 mM for Pro-beta-naphthylamide (pH 7.5, 25°C, recombinant enzyme); 0.28 mM for Ala-beta-naphthylamide (pH 7.5, 25°C, recombinant enzyme)
Function: evolution (enzyme TsPAP1 belongs to the S33.001 subfamily of aminopeptidases with presence of additional tens of amino acids at the N-terminus of the most plant sequences but not of microorganisms. These additional amino acids constitute a potential signal peptide sequence most likely directing the proteins to chloroplasts. The plant PAP sequences display a high percent of amino acid identity from only the second methionine from the N-terminus (M86 in TsPAP1) while not within the sequence of the signal peptide); malfunction (impact of TsPAP1 overexpression on flowering time and the number of siliques due to the enhanced accumulation of proline in transgenic Arabidopsis thaliana plants, phenotype, overview)
Localisation: chloroplast; cytoplasm
Variants: impact of TsPAP1 overexpression on flowering time and the number of siliques due to the enhanced accumulation of proline in transgenic Arabidopsis thaliana plants. The recombinant TsPAP1 protein is expressed without the signal peptide, which could have a negative impact on its activity
Subunits: monomer
pH optimum: 7.5 (recombinant enzyme)
pH range: 6-9.2 (activity range, profile overview)
Temperature optimum: 25 °C (recombinant enzyme, without EDTA); 37 °C (recombinant enzyme, with EDTA)
Temperature range: 60 °C (activity range, profile overview)
Cloning: gene pap1, recombinant expression of His-tagged enzyme in Escherichia coli, recombinant expression in transgenic Arabidopsis thaliana plants in rosette leaves
Purification: recombinant His-tagged enzyme from Escherichia coli by nickel affinity chromatography
Names used: Prolyl aminopeptidase; TsPAP1

Wang, K.; Tian, Y.; Zhou, N.; Liu, D.; Zhang, D. Studies on fermentation optimization, stability and application of prolyl aminopeptidase from Bacillus subtilis (2018), Process Biochem., 74, 10-20 .
Organisms: Aspergillus oryzae, Aspergillus oryzae JN-412
Protein: pap (W8GG09) [Aspergillus oryzae, Aspergillus oryzae JN-412]
Natural substrates and products: hydrolysis of reice protein by wild-type and mutant enzymes [Aspergillus oryzae, Aspergillus oryzae JN-412]
Substrates and products: L-proline-4-nitroanilide + H2O -> L-proline + 4-nitroaniline [Aspergillus oryzae, Aspergillus oryzae JN-412]
Variants: recombinant expression of enzyme Pap in Bacillus subtilis strain WB600. For cell culture, batch fermentation conditions, including the agitation speed, pH and temperature, are systematically optimized based on a kinetic analysis, fermentation kinetics, method optimization, overview. The yield of PAP reaches 174.8 U/ml under the optimized conditions, which is 1.66 times higher than that of the original production. The structure and storage stability of the lyophilized enzyme are significantly increased when protectants are added, and PAP together with alkaline protease and leucine aminopeptidase is used to hydrolyze rice protein. The amount of hydrophobic amino acids is significantly increased, which contributes to a reduction in the bitterness [Aspergillus oryzae]
Subunits: secondary structure analysis of PAP, overview [Aspergillus oryzae]
pH optimum: 7.5 (recombinant enzyme) [Aspergillus oryzae]
Temperature optimum: 50 °C (recombinant enzyme) [Aspergillus oryzae]
Cloning: gene pap, recombinant expression of His-tagged Pap in Bacillus subtilis strain WB600, for cell culture, batch fermentation conditions, including the agitation speed, pH and temperature, are systematically optimized based on a kinetic analysis, method optimization, overview. The yield of PAP reaches 174.8 U/ml under the optimized conditions, which is 1.66 times higher than that of the original production [Aspergillus oryzae]
Application: food industry (Aspergillus oryzae enzyme PAP together with alkaline protease and leucine aminopeptidase is used to hydrolyze rice protein. The amount of hydrophobic amino acids is significantly increased, which contributes to a reduction in the bitterness) [Aspergillus oryzae]
Names used: PAP [Aspergillus oryzae]; Prolyl aminopeptidase [Aspergillus oryzae]

Jing, Z.; Feng, H. Studies on the molecular docking and amino acid residues involving in recognition of substrate in proline iminopeptidase by site-directed mutagenesis (2015), Protein J., 34, 173-180 .
Organisms: Phanerodontia chrysosporium
Protein: PiPA (C6KI04)
Substrates and products: the proline iminopeptidase, PchPiPA, catalyzes specific hydrolysis of N-terminal proline from peptides; Pro-beta-naphthylamide + H2O -> Pro + beta-naphthylamine (docking into the catalytic site of PipA)
KM: 2.0178 mM for Pro-beta-naphthylamide (pH 8.0, 45°C, recombinant mutant F231A); 2.0927 mM for Pro-beta-naphthylamide (pH 8.0, 45°C, recombinant wild-type enzyme); 2.1839 mM for Pro-beta-naphthylamide (pH 8.0, 45°C, recombinant mutant F133A); 3.8809 mM for Pro-beta-naphthylamide (pH 8.0, 45°C, recombinant mutant C267A); 6.5407 mM for Pro-beta-naphthylamide (pH 8.0, 45°C, recombinant mutant F223A); 8.8634 mM for Pro-beta-naphthylamide (pH 8.0, 45°C, recombinant mutant E227A); 11.8139 mM for Pro-beta-naphthylamide (pH 8.0, 45°C, recombinant mutant F143A); 12.4863 mM for Pro-beta-naphthylamide (pH 8.0, 45°C, recombinant mutant E198A); 13.7676 mM for Pro-beta-naphthylamide (pH 8.0, 45°C, recombinant mutant E198Q)
kcat: 0.173 s-1 for Pro-beta-naphthylamide (pH 8.0, 45°C, recombinant mutant E198A); 0.192 s-1 for Pro-beta-naphthylamide (pH 8.0, 45°C, recombinant mutant E198Q); 0.534 s-1 for Pro-beta-naphthylamide (pH 8.0, 45°C, recombinant mutant E227A); 0.597 s-1 for Pro-beta-naphthylamide (pH 8.0, 45°C, recombinant mutant F143A); 3.62 s-1 for Pro-beta-naphthylamide (pH 8.0, 45°C, recombinant mutant F231A); 6.04 s-1 for Pro-beta-naphthylamide (pH 8.0, 45°C, recombinant mutant F223A); 22.57 s-1 for Pro-beta-naphthylamide (pH 8.0, 45°C, recombinant mutant C267A); 30.43 s-1 for Pro-beta-naphthylamide (pH 8.0, 45°C, recombinant mutant F133A); 64.55 s-1 for Pro-beta-naphthylamide (pH 8.0, 45°C, recombinant wild-type enzyme)
kcat/KM: 0.014 mM-1 s-1 for Pro-beta-naphthylamide (pH 8.0, 45°C, recombinant mutant E198A); 0.014 mM-1 s-1 for Pro-beta-naphthylamide (pH 8.0, 45°C, recombinant mutant E198Q); 0.051 mM-1 s-1 for Pro-beta-naphthylamide (pH 8.0, 45°C, recombinant mutant F143A); 0.06 mM-1 s-1 for Pro-beta-naphthylamide (pH 8.0, 45°C, recombinant mutant E227A); 0.92 mM-1 s-1 for Pro-beta-naphthylamide (pH 8.0, 45°C, recombinant mutant F223A); 1.8 mM-1 s-1 for Pro-beta-naphthylamide (pH 8.0, 45°C, recombinant mutant F231A); 5.82 mM-1 s-1 for Pro-beta-naphthylamide (pH 8.0, 45°C, recombinant mutant C267A); 13.93 mM-1 s-1 for Pro-beta-naphthylamide (pH 8.0, 45°C, recombinant mutant F133A); 30.84 mM-1 s-1 for Pro-beta-naphthylamide (pH 8.0, 45°C, recombinant wild-type enzyme)
Function: proline iminopeptidase, PchPiPA, molecular docking of substrate Pro-beta-naphthylamide, overview. The peptide bond in Pro-beta-naphthylamide is associated with Glu198, Ser107, and Gly40, respectively, via formation of hydrogen bond. Further, some hydrophobic residues, like Phe133, Phe143, Phe223, Val266, and Cys267, are surrounding the docked substrate to form the catalytic pocket with a channel protruding out of the molecular surface. The substrate is believed to diffuse into the catalytic pocket
Variants: C267A (site-directed mutagenesis, the mutant shows reduced activity compared to wild-type, as well as reduced thermostability); E198A (site-directed mutagenesis, the mutation abolishes the enzyme activity); E198Q (site-directed mutagenesis, the mutation abolishes the enzyme activity); E227A (site-directed mutagenesis, the mutation abolishes the enzyme activity); F133A (site-directed mutagenesis, the mutant shows reduced activity compared to wild-type, as well as reduced thermostability); F143A (site-directed mutagenesis, the mutant shows highly reduced activity compared to wild-type, as well as reduced thermostability); F223A (site-directed mutagenesis, the mutant shows highly reduced activity compared to wild-type, as well as significantly reduced thermostability); F231A (site-directed mutagenesis, the mutant shows highly reduced activity compared to wild-type, as well as highly reduced thermostability); V266A (site-directed mutagenesis, almost inactive mutant)
pH optimum: 8
Temperature optimum: 45 °C
Thermal stability: effect of heat treatment at 50°C on wild-type and mutant enzymes, overview. The most heat labile mutants are F143A, F223A, and F231A
Cloning: gene PIPA, sequence comparisons, recombinant expression of wild-type and mutant enzymes in Escherichia coli strain BL21(DE3), subcloning in Escherichia coli strain DH5alpha
Purification: recombinant wild-type and mutant enzymes from Escherichia coli strain Bl21(DE3)
Names used: PchPiPA; PiPA; proline iminopeptidase

Yang, H.; Zhu, Q.; Zhou, N.; Tian, Y. Optimized expression of prolyl aminopeptidase in Pichia pastoris and its characteristics after glycosylation (2016), World J. Microbiol. Biotechnol., 32, 176 .
Organisms: Aspergillus oryzae, Aspergillus oryzae JN-412
Protein: pap (W8GG09) [Aspergillus oryzae, Aspergillus oryzae JN-412]
Substrates and products: Pro-4-nitroanilide + H2O -> Pro + 4-nitroaniline [Aspergillus oryzae, Aspergillus oryzae JN-412]; Pro-Leu + H2O -> Pro + Leu [Aspergillus oryzae, Aspergillus oryzae JN-412]; Pro-Lys + H2O -> Pro + Lys [Aspergillus oryzae, Aspergillus oryzae JN-412]; Pro-Pro + H2O -> Pro + Pro [Aspergillus oryzae, Aspergillus oryzae JN-412]
Metals and ions: poor effects by 1 mM of Mg2+, Mn2+, Ca2+, and Ba2+ [Aspergillus oryzae]; NaCl (1.5fold activation at 1.5-3.0 M. Enzyme PAP displays better salt tolerance in the presence of 5.0 M NaCl after incubation at 40°C for 30 min) [Aspergillus oryzae]
Activators (+): 2-mercaptoethanol (11% activation at 10 mM) [Aspergillus oryzae]; DTT (11% activation at 10 mM) [Aspergillus oryzae]
Inhibitors (-): Co2+ (27% inhibition at 1 mM) [Aspergillus oryzae]; Cu2+ (90% inhibition at 1 mM) [Aspergillus oryzae]; no inhibition by EDTA at 0.1-10 mM [Aspergillus oryzae]; Ni2+ (53% inhibition at 1 mM) [Aspergillus oryzae]; Zn2+ (99% inhibition at 1 mM) [Aspergillus oryzae]
Specific activity: 143.94 µmol/min/mg (recombinant His-tagged enzyme purified from Pichia pastoris culture supernatant, pH 7.5, 50°C) [Aspergillus oryzae]; 166.52 µmol/min/mg (recombinant His-tagged enzyme purified from Pichia pastoris cell lysate, pH 7.5, 50°C) [Aspergillus oryzae]
Function: physiological function (prolyl aminopeptidases are specific exopeptidases, serine peptidases, that catalyze the hydrolysis of the N-terminus proline residue of peptides and proteins. Specialized peptidases are essential to the degradation of proline-rich peptides and proteins, such as collagen and gelatin. Collagens, which contain an extremely high percentage of proline residues (20%), are composed of numerous repeats of a tripeptide, Gly-Pro-X) [Aspergillus oryzae]
Post-translational modification: glycoprotein (deglycosylation analysis of affinity purified recombinant protein using Endo H) [Aspergillus oryzae]
Subunits: x * 50406, sequence calculation, x * 50000, recombinant His-tagged enzyme, SDS-PAGE [Aspergillus oryzae]
pH optimum: 7.5 [Aspergillus oryzae]
pH range: 5-12 (activity range of the recombinant enzyme) [Aspergillus oryzae]
Temperature optimum: 60 °C [Aspergillus oryzae]
pH stability: 6-10 (purified recombinant enzyme expressed in Pichia pastoris, 50°C, 60% activity remaining after 6 h) [Aspergillus oryzae]
Thermal stability: 50 °C (purified recombinant enzyme expressed in Pichia pastoris, half-life is approximately 50 h, 75% activity remains after 24 h, 60% after 48 h, whereas the remaining activity of the PAP expressed in Escherichia coli after 1 h at 50°C is only 10%) [Aspergillus oryzae]
Cloning: gene pap, codon optimization and synthesis of the modified gene, optimized expression of N-terminally His-tagged prolyl aminopeptidase in Pichia pastoris strain GS115, subcloning in Escherichia coli strain JM109. The N-terminal His-tag has no effect on PAP expression, whereas a C-terminal His-tag inactivates PAP [Aspergillus oryzae]
Purification: recombinant His-tagged enzyme 4.93fold from culture supernatant and 13.38fold from cell lysate of expressing Pichia pastoris strain GS115 by nickel affinity chromatography [Aspergillus oryzae]
Names used: PAP [Aspergillus oryzae]; Prolyl aminopeptidase [Aspergillus oryzae]